Pathway figure: Involvement of nucleophosmin (NPM)-anaplastic lymphoma kinase (ALK) in DNA damage response pathway
Paper: The Role of Oncogenic Tyrosine Kinase NPM-ALK in Genomic Instability. Cosimo Lobello, et al. Cancers (Basel). 2018 Mar;10(3):64. PMC5876639, F1
Candidate Homo sapiens genes, from OCR of the figure and alias matching: ALK, ATM, ATR, MDM2

Caption: Involvement of nucleophosmin (NPM)-anaplastic lymphoma kinase (ALK) in DNA damage response pathway. (A) A schematic overview of the DDR pathway with the stimulation of ataxia telangiectasia mutated (ATM) or ATM-Rad3-related (ATR) after DNA damage and the following cascade including p53 activation. (B) NPM-ALK activates (Jun-N-terminal kinase) JNK or phosphatidylinositol-3-kinase (PI3K) pathways and the subsequently inhibits the p53 pathway.
